Translesion synthesis by Pol eta
Signed pathway graph from Reactome. Organism: Homo sapiens.
Genes (1): POLH

POLH is released or formed from Pol eta:lesioned DNA template inserted with correct base complement
Pol eta:damaged DNA template complex is a complex of POLH
Pol eta:damaged DNA template complex activates or gives rise to (+) Pol eta:lesioned DNA template inserted with correct base complement